Ortholog: polynucleotide 3'-phosphatase
KEGG ortholog K08075
EC: 3.1.3.32

Functional classification
- KEGG Orthology (KO) > Brite Hierarchies > Protein families: genetic information processing > DNA repair and recombination proteins
- Enzymes > 3. Hydrolases > 3.1  Acting on ester bonds > 3.1.3  Phosphoric-monoester hydrolases > 3.1.3.32  polynucleotide 3'-phosphatase
- DNA repair and recombination proteins > Eukaryotic type > SSBR (single strand breaks repair) > BER (base exicision repair) > Other BER factors

Genes in model organisms
- Saccharomyces cerevisiae (budding yeast): TPP1

Cross-references
- GO: 0046403

References
- Vance JR and Wilson TE. Uncoupling of 3'-phosphatase and 5'-kinase functions in budding yeast. Characterization of Saccharomyces cerevisiae DNA 3'-phosphatase (TPP1). J Biol Chem 276:15073-81 (2001) doi:10.1074/jbc.M011075200
